Organism: Homo sapiens
Source: TCDB, family

Members (2):
MPV17, PXMP2

Category: Mpv17/Pmp22 4 TMS Putative Channel (Mpv17)